Organism: Prochlorococcus marinus (strain MIT 9515)

Sub-pathway: L-valine from pyruvate
Step 2 of 4: Ketol-acid reductoisomerase (NADP(+)), gene ilvC (P9515_14761), UniProt A2BY22, EC 1.1.1.86
  (2R)-2,3-dihydroxy-3-methylbutanoate + NADP(+) = (2S)-2-acetolactate + NADPH + H(+) [RHEA:22068]
  (2R,3R)-2,3-dihydroxy-3-methylpentanoate + NADP(+) = (S)-2-ethyl-2-hydroxy-3-oxobutanoate + NADPH + H(+) [RHEA:13493]
  Cofactors: Mg(2+)
  Function: Involved in the biosynthesis of branched-chain amino acids (BCAA). Catalyzes an alkyl-migration followed by a ketol-acid reduction of (S)-2-acetolactate (S2AL) to yield (R)-2,3-dihydroxy-isovalerate. In the isomerase reaction, S2AL is rearranged via a Mg-dependent methyl migration to produce 3-hydroxy-3-methyl-2-ketobutyrate (HMKB). In the reductase reaction, this 2-ketoacid undergoes a metal-dependent reduction by NADPH to yield (R)-2,3-dihydroxy-isovalerate.
  Evidence for the pathway: by sequence model
Step 3 of 4: Dihydroxy-acid dehydratase, gene ilvD (P9515_08091), UniProt A2BW57, EC 4.2.1.9
  (2R)-2,3-dihydroxy-3-methylbutanoate => 3-methyl-2-oxobutanoate + H2O [RHEA:24809]
  (2R,3R)-2,3-dihydroxy-3-methylpentanoate => (S)-3-methyl-2-oxopentanoate + H2O [RHEA:27694]
  Cofactors: [2Fe-2S] cluster, Mg(2+)
  Evidence for the pathway: by sequence model

Pathway: L-valine biosynthesis (amino-acid biosynthesis) in Prochlorococcus marinus (strain MIT 9515).
